Possible Homo sapiens genes, matched automatically to the figure's text: MLKL, PRKAG2, PRKAA1, PRKAA2, PRKAB1, PRKAB2, PRKAG1, PRKAG3, AKT2, AKT3, AKT1, MTOR

Caption: Schematic diagram of the main findings of this study. Our results indicated that lncRNA-FA2H-2 suppressed MLKL expression, which alleviated the inflammatory response induced by OX-LDL through induction of autophagy flux. Moreover, the autophagy suppressed by MLKL was associated with mTOR-dependent signaling pathway activation. (Purple arrowheads represent activation, and red arrowheads represent inhibition)
Paper: The role of the LncRNA-FA2H-2-MLKL pathway in atherosclerosis by regulation of autophagy flux and inflammation through mTOR-dependent signaling. Feng-Xia Guo, et al. Cell Death Differ. 2019 Sep;26(9):1670-1687. PMC6748100, F8
Pathway figure: Main findings of this study
